MNXR153625: Ferredoxin thioredoxin reductase

Reaction: 2 a reduced ferredoxin [iron-sulfur] cluster (MNXM169) + thioredoxin disulfide (MNXM729076) = 2 an oxidized ferredoxin [iron-sulfur] cluster (MNXM178) + Thioredoxin (MNXM741334)
Not balanced or not checked.
EC numbers: 1.8.7.2 (ferredoxin:thioredoxin reductase)

The same reaction in each source database:
- BiGG FTR (Ferredoxin thioredoxin reductase): Reduced thioredoxin + 2 Oxidized ferredoxin = 2 H+ + Oxidized thioredoxin + 2 Reduced ferredoxin
- BiGG FTR_h (Ferredoxin/thioredoxin reductase): 2 Oxidized ferredoxin + Reduced thioredoxin = 2 Reduced ferredoxin + 2 H+ + Oxidized thioredoxin
- BiGG TRDRf (Thioredoxin:ferredoxin reductase): Reduced thioredoxin + 2 Oxidized ferredoxin = 2 H+ + Oxidized thioredoxin + 2 Reduced ferredoxin
